# enterobactin C-glucosyltransferase
EC 2.4.1.369
Class: Transferases > Glycosyltransferases > Hexosyltransferases
Systematic name: UDP-alpha-D-glucose:enterobactin 5'-C-beta-D-glucosyltransferase (configuration-inverting)
Also called: iroB (gene name)

Reaction:
* (1) UDP-alpha-D-glucose + enterobactin = UDP + monoglucosyl-enterobactin
* (2) UDP-alpha-D-glucose + monoglucosyl-enterobactin = UDP + diglucosyl-enterobactin
* (3) UDP-alpha-D-glucose + diglucosyl-enterobactin = UDP + triglucosyl-enterobactin

Reactions in KEGG:
* UDP-glucose + Enterochelin <=> UDP + Monoglucosyl-enterobactin (R12469)
* UDP-glucose + Monoglucosyl-enterobactin <=> UDP + Diglucosyl-enterobactin (R12470)
* UDP-glucose + Diglucosyl-enterobactin <=> UDP + Triglucosyl-enterobactin (R12471)

Substrates:
* UDP-alpha-D-glucose; enterobactin; monoglucosyl-enterobactin; diglucosyl-enterobactin

Products:
* UDP; monoglucosyl-enterobactin; diglucosyl-enterobactin; triglucosyl-enterobactin

Comment:
* The enzyme, found in pathogenic strains of the bacteria Escherichia coli and Salmonella enterica, catalyses the transfer of glucosyl groups to C-5 of one, two, or three of the 2,3-hydroxybenzoyl units of the siderophore enterobactin, forming C-glucosylated derivatives known as salmochelins.

Orthologs:
* enterobactin C-glucosyltransferase (iroB, K23725)

History:
* EC 2.4.1.369 created 2019

References:
* Fischbach MA et al. In vitro characterization of IroB, a pathogen-associated C-glycosyltransferase. Proc Natl Acad Sci U S A 102:571-6 (2005) PMID:15598734
